Automatic matches of the figure's words to Homo sapiens gene names (unchecked): UROD, PPOX, CPOX, UROS, FECH, ALAD

Caption: Eukaryotic heme biosynthesis is initiated by aminolevulinic acid synthase.A, aminolevulinic acid synthase (dark blue circle) initiates heme biosynthesis in the mitochondrion of nonplant eukaryotes by catalyzing the condensation of glycine and succinyl-CoA to ALA (red labels). Other enzymes involved in the pathway are indicated in light blue circles whereas intermediates are labeled in black. B, reaction schematic for ALAS enzymes in which cofactor pyridoxal phosphate and active site lysine (K391) are used for the condensation reaction. Residue numbering is based on human ALAS2. ALA, aminolevulinic acid; ALAS, aminolevulinic acid synthase.
Paper: Structural basis for dysregulation of aminolevulinic acid synthase in human disease. Jessica L. Taylor, et al. J Biol Chem. 2022 Mar;298(3):101643. PMC8892079, F1
Pathway figure: Structural basis for dysregulation of aminolevulinic acid synthase in human disease
